Type: protein
Organism: Homo sapiens

Targets:
1. [this protein] up-regulates the activity of GNA14 by binding. PMID 31160049
2. [this protein] up-regulates the activity of GNAI1 by binding. PMID 31160049
3. [this protein] up-regulates the activity of GNAI3 by binding. PMID 31160049
4. [this protein] up-regulates the activity of GNAL by binding. PMID 31160049
5. [this protein] up-regulates the activity of GNAO1 by binding. PMID 31160049
6. [this protein] up-regulates the activity of GNAQ by binding. PMID 31160049
7. [this protein] up-regulates the activity of GNAS by binding. PMID 31160049
8. [this protein] up-regulates the activity of GNAZ by binding. PMID 31160049

Regulator: MRGPRX1
Identifier: Q96LB2
Protein name: Mas-related G protein-coupled receptor member X1